Organism: Legionella pneumophila (strain Corby)

Sub-pathway: D-alanine from L-alanine
Step 1 of 1: Alanine racemase, gene alr (LPC_2554), UniProt A5IGG9, EC 5.1.1.1
  L-alanine = D-alanine [RHEA:20249]
  Cofactors: pyridoxal 5'-phosphate
  Evidence for the pathway: by sequence model

Pathway: D-alanine biosynthesis (amino-acid biosynthesis) in Legionella pneumophila (strain Corby).
